Gene cluster studied by experiment.
Organism: Levilactobacillus brevis TMW 1.2112
Genome: NZ_CP016797.1, 2087543-2092403
Loci: AZI09_RS10350-AZI09_RS10360 (AZI09_10320-AZI09_10330)
Evidence: proteomic analysis
PMID: 35328813

Genes in order:

AZI09_RS10355, 2322-3695 (-): transporter, TC 2.A.2.6.2
AZI09_RS10360, 3896-4861 (-): transcription factor, LacI,DBD-SUPERFAMILY + 0036955

The entry described above is beta-glucan degradation locus of Levilactobacillus brevis TMW 1.2112 (PUL0684).